Cell adhesion molecules - Homo sapiens (human)
KEGG pathway hsa04514
Organism: Homo sapiens (human) (Eukaryotes > Animals > Mammals > Primates)
Class: Environmental Information Processing > Signaling molecules and interaction

Cell adhesion molecules (CAMs) are (glyco)proteins expressed on the cell surface and play a critical role in a wide array of biologic processes that include hemostasis, the immune response, inflammation, embryogenesis, and development of neuronal tissue. There are four main groups: the integrin family, the immunoglobulin superfamily, selectins, and cadherins. Membrane proteins that mediate immune cell–cell interactions fall into different categories, namely those involved in antigen recognition, costimulation and cellular adhesion. Furthermore cell-cell adhesions are important for brain morphology and highly coordinated brain functions such as memory and learning. During early development of the nervous system, neurons elongate their axons towards their targets and establish and maintain synapses through formation of cell-cell adhesions. Cell-cell adhesions also underpin axon-axon contacts and link neurons with supporting schwann cells and oligodendrocytes.

## Interactions and regulation
  CD58 activates CD2.
  CLDN24 group (CLDN24, CLDN34, CLDN16, CLDN4, CLDN3, CLDN7, CLDN23, CLDN19, CLDN14, CLDN15, CLDN17, CLDN20, CLDN11, CLDN18, CLDN22, CLDN25, CLDN5, CLDN12, CLDN10, CLDN8, CLDN6, CLDN2, CLDN1, CLDN9) binds CLDN24 group.
  OCLN binds OCLN.
  F11R binds F11R and the complex of ITGB2 + ITGAL.
  The complex of ITGB2 + ITGAL activates ICAM1.
  ICAM3 binds the complex of ITGB2 + ITGAL.
  NECTIN3 binds NECTIN1.
  CD80 activates CD28, CTLA4 and CD274.
  CD86 activates CD28 and CTLA4.
  ICOSLG/102723996 [ICOSLG] activates ICOS, CD28 and CTLA4.
  VSIR activates IGSF11.
  CD274 activates CD80.
  HLA-A group (HLA-A, HLA-B, HLA-C, HLA-E, HLA-F, HLA-G) activates CD8A/CD8B/CD8B2.
  ICAM1/ICAM2/ICAM3 activates the complex of ITGB2 + ITGAL.
  F11R binds JAM2 and JAM3.
  JAM3 binds JAM2 and JAM3.
  JAM2 binds JAM2 and JAM3.
  ESAM binds ESAM.
  CDH5 binds CDH5.
  ICAM2 binds the complex of ITGB2 + ITGAL and the complex of ITGB2 + ITGAM.
  The complex of ITGB2 + ITGAM activates ICAM1.
  JAM3 binds the complex of ITGB2 + ITGAM.
  CDH2 activates CDH2.
  L1CAM binds NCAM1/NCAM2 and L1CAM.
  NCAM1/NCAM2 binds NCAM1/NCAM2.
  CADM1 binds CADM1.
  NEGR1 binds NEGR1.
  NFASC binds the complex of CNTNAP1 + CNTN1.
  CNTN2 binds the complex of CNTNAP2 + CNTN2.
  NECTIN1 activates NECTIN1.
  CDH1 activates CDH1.
  HLA-DMA group (HLA-DMA, HLA-DMB, HLA-DOA, HLA-DOB, HLA-DPA1, HLA-DPB1, HLA-DQA1, HLA-DQA2, HLA-DQB1, HLA-DQB2, HLA-DRA, HLA-DRB1, HLA-DRB3, HLA-DRB4, HLA-DRB5) activates CD4.
  CD274 activates PDCD1.
  CD40 binds CD40LG.
  PVR activates CD226 and TIGIT.
  NECTIN2 activates CD226 and TIGIT.
  NECTIN3 activates TIGIT.
  PECAM1 binds PECAM1.
  CD99/CD99L2 binds CD99/CD99L2.
  The complex of ITGA9 + ITGB1 activates VCAM1.
  VCAM1 binds the complex of ITGB7 + ITGA4.
  JAM2 binds the complex of ITGB1 + ITGA4.
  The complex of ITGB1 + ITGA4 activates VCAM1.
  LRRC4C activates NTNG1.
  LRRC4 activates NTNG2.
  LRRC4B activates PTPRF.
  MPZ binds MPZ.
  MAG binds MAG.
  CDH1 binds CDH1.
  CDH2 binds CDH2.
  PDCD1LG2 activates PDCD1.
  ALCAM binds CD6.
  CD40LG activates CD40.
  CD28 activates CD80.
  CD58 binds CD2.
  JAM3 binds the complex of ITGB2 + ITGAM.
  SELP binds SELPLG.
  SELPLG activates SELP and SELE.
  SELE binds GLG1.
  CD34 binds SELL.
  SELL binds MADCAM1.
  MADCAM1 binds the complex of ITGB7 + ITGA4.
  NRXN3/NRXN1/NRXN2 activates NLGN4Y group (NLGN4Y, NLGN1, NLGN3, NLGN4X, NLGN2).
  PTPRS binds SLITRK1 group (SLITRK1, SLITRK4, SLITRK5, SLITRK6, SLITRK2).
  PTPRD binds SLITRK3.
  NECTIN2 binds NECTIN3.
  The complex of ITGB2 + ITGAL activates CD226 and ICAM1/ICAM2/ICAM3.
  ICAM1/ICAM2/ICAM3 activates the complex of ITGB2 + ITGAL.
  ICAM1/ICAM2/ICAM3 binds the complex of ITGB2 + ITGAL.
  ICAM2 binds the complex of ITGB2 + ITGAL.
  PECAM1 activates PECAM1.
  CNTN1 activates NRCAM.
  NCAM1/NCAM2 activates NCAM1/NCAM2.
  CADM3 binds CADM3.
  PTPRM binds PTPRM.
  NFASC binds the complex of CNTNAP1 + CNTN1.
  CDH3 binds CDH3.
  PTPRC binds CD22.
  SPN binds SIGLEC1.
  ICAM1/ICAM2/ICAM3 binds the complex of ITGB2 + ITGAL.
  JAML binds CXADR.
  L1CAM activates L1CAM.
  CNTN2 binds CNTN2 and L1CAM.
  CNTN2 binds the complex of CNTNAP2 + CNTN2.
  CDH4 activates CDH4.
  CDH15 binds CDH15.

## Genes
  CDH2 (1000): cadherin 2 [K06736]
  CDH3 (1001): cadherin 3 [K06796]
  CLDN24 (100132463): claudin 24 [K06087]
  CDH4 (1002): cadherin 4 [K06797]
  CLDN34 (100288814): claudin 34 [K06087]
  CDH5 (1003): cadherin 5 [K06533]
  OCLN (100506658): occludin [K06088]
  CDH15 (1013): cadherin 15 [K06809]
  102723996: ICOS ligand [K06710]
  CD226 (10666): CD226 molecule [K06567]
  CLDN16 (10686): claudin 16 [K06087]
  SLITRK1 (114798): SLIT and NTRK like family member 1 [K25832]
  JAML (120425): junction adhesion molecule like [K28137]
  CNTN1 (1272): contactin 1 [K06759]
  CLDN4 (1364): claudin 4 [K06087]
  CLDN3 (1365): claudin 3 [K06087]
  CLDN7 (1366): claudin 7 [K06087]
  CLDN23 (137075): claudin 23 [K06087]
  SLITRK4 (139065): SLIT and NTRK like family member 4 [K25835]
  VCAN (1462): versican [K06793]
  CTLA4 (1493): cytotoxic T-lymphocyte associated protein 4 [K06538]
  CLDN19 (149461): claudin 19 [K06087]
  IGSF11 (152404): immunoglobulin superfamily member 11 [K06791]
  CXADR (1525): CXADR cell adhesion molecule [K06788]
  TIGIT (201633): T cell immunoreceptor with Ig and ITIM domains [K16350]
  ALCAM (214): activated leukocyte cell adhesion molecule [K06547]
  NLGN4Y (22829): neuroligin 4 Y-linked [K07378]
  NTNG1 (22854): netrin G1 [K07522]
  SLITRK3 (22865): SLIT and NTRK like family member 3 [K25834]
  NLGN1 (22871): neuroligin 1 [K07378]
  NFASC (23114): neurofascin [K06757]
  ICOSLG (23308): inducible T cell costimulator ligand [K06710]
  CLDN14 (23562): claudin 14 [K06087]
  CADM1 (23705): cell adhesion molecule 1 [K06781]
  CLDN15 (24146): claudin 15 [K06087]
  NEGR1 (257194): neuronal growth regulator 1 [K06775]
  NECTIN3 (25945): nectin cell adhesion molecule 3 [K06592]
  CNTNAP2 (26047): contactin associated protein 2 [K07380]
  SLITRK5 (26050): SLIT and NTRK like family member 5 [K25836]
  CLDN17 (26285): claudin 17 [K06087]
  GLG1 (2734): golgi glycoprotein 1 [K06816]
  CD274 (29126): CD274 molecule [K06745]
  ICOS (29851): inducible T cell costimulator [K06713]
  HLA-A (3105): major histocompatibility complex, class I, A [K06751]
  HLA-B (3106): major histocompatibility complex, class I, B [K06751]
  HLA-C (3107): major histocompatibility complex, class I, C [K06751]
  HLA-DMA (3108): major histocompatibility complex, class II, DM alpha [K06752]
  HLA-DMB (3109): major histocompatibility complex, class II, DM beta [K06752]
  HLA-DOA (3111): major histocompatibility complex, class II, DO alpha [K06752]
  HLA-DOB (3112): major histocompatibility complex, class II, DO beta [K06752]
  HLA-DPA1 (3113): major histocompatibility complex, class II, DP alpha 1 [K06752]
  HLA-DPB1 (3115): major histocompatibility complex, class II, DP beta 1 [K06752]
  HLA-DQA1 (3117): major histocompatibility complex, class II, DQ alpha 1 [K06752]
  HLA-DQA2 (3118): major histocompatibility complex, class II, DQ alpha 2 [K06752]
  HLA-DQB1 (3119): major histocompatibility complex, class II, DQ beta 1 [K06752]
  HLA-DQB2 (3120): major histocompatibility complex, class II, DQ beta 2 [K06752]
  HLA-DRA (3122): major histocompatibility complex, class II, DR alpha [K06752]
  HLA-DRB1 (3123): major histocompatibility complex, class II, DR beta 1 [K06752]
  HLA-DRB3 (3125): major histocompatibility complex, class II, DR beta 3 [K06752]
  HLA-DRB4 (3126): major histocompatibility complex, class II, DR beta 4 [K06752]
  HLA-DRB5 (3127): major histocompatibility complex, class II, DR beta 5 [K06752]
  HLA-E (3133): major histocompatibility complex, class I, E [K06751]
  HLA-F (3134): major histocompatibility complex, class I, F [K06751]
  HLA-G (3135): major histocompatibility complex, class I, G [K06751]
  ICAM1 (3383): intercellular adhesion molecule 1 [K06490]
  ICAM2 (3384): intercellular adhesion molecule 2 [K06523]
  ICAM3 (3385): intercellular adhesion molecule 3 [K06486]
  ITGA6 (3655): integrin subunit alpha 6 [K06485]
  ITGA4 (3676): integrin subunit alpha 4 [K06483]
  ITGA9 (3680): integrin subunit alpha 9 [K06585]
  ITGAL (3683): integrin subunit alpha L [K05718]
  ITGAM (3684): integrin subunit alpha M [K06461]
  ITGAV (3685): integrin subunit alpha V [K06487]
  ITGB1 (3688): integrin subunit beta 1 [K05719]
  ITGB2 (3689): integrin subunit beta 2 [K06464]
  ITGB7 (3695): integrin subunit beta 7 [K06590]
  ITGB8 (3696): integrin subunit beta 8 [K06591]
  L1CAM (3897): L1 cell adhesion molecule [K06550]
  MAG (4099): myelin associated glycoprotein [K06771]
  CD99 (4267): CD99 molecule (Xg blood group) [K06520]
  MPZ (4359): myelin protein zero [K06770]
  NCAM1 (4684): neural cell adhesion molecule 1 [K06491]
  NCAM2 (4685): neural cell adhesion molecule 2 [K06491]
  NEO1 (4756): neogenin 1 [K06766]
  NRCAM (4897): neuronal cell adhesion molecule [K06756]
  CLDN20 (49861): claudin 20 [K06087]
  CLDN11 (5010): claudin 11 [K06087]
  F11R (50848): F11 receptor [K06089]
  CLDN18 (51208): claudin 18 [K06087]
  PDCD1 (5133): programmed cell death 1 [K06744]
  PECAM1 (5175): platelet and endothelial cell adhesion molecule 1 [K06471]
  CLDN22 (53842): claudin 22 [K06087]
  NLGN3 (54413): neuroligin 3 [K07378]
  NLGN4X (57502): neuroligin 4 X-linked [K07378]
  NLGN2 (57555): neuroligin 2 [K07378]
  LRRC4C (57689): leucine rich repeat containing 4C [K07523]
  CADM3 (57863): cell adhesion molecule 3 [K06780]
  PTPRC (5788): protein tyrosine phosphatase receptor type C [K06478; EC 3.1.3.48]
  PTPRD (5789): protein tyrosine phosphatase receptor type D [K06777; EC 3.1.3.48]
  PTPRF (5792): protein tyrosine phosphatase receptor type F [K05695; EC 3.1.3.48]
  PTPRM (5797): protein tyrosine phosphatase receptor type M [K05693; EC 3.1.3.48]
  PTPRS (5802): protein tyrosine phosphatase receptor type S [K06778; EC 3.1.3.48]
  PVR (5817): PVR cell adhesion molecule [K06539]
  NECTIN1 (5818): nectin cell adhesion molecule 1 [K06081]
  NECTIN2 (5819): nectin cell adhesion molecule 2 [K06531]
  JAM2 (58494): junctional adhesion molecule 2 [K06735]
  SDC1 (6382): syndecan 1 [K06257]
  SDC2 (6383): syndecan 2 [K16336]
  SDC4 (6385): syndecan 4 [K16338]
  SELE (6401): selectin E [K06494]
  SELL (6402): selectin L [K06495]
  SELP (6403): selectin P [K06496]
  SELPLG (6404): selectin P ligand [K06544]
  LRRC4 (64101): leucine rich repeat containing 4 [K16351]
  VSIR (64115): V-set immunoregulatory receptor [K23268]
  CLDN25 (644672): claudin 25 [K06087]
  SIGLEC1 (6614): sialic acid binding Ig like lectin 1 [K06548]
  SPN (6693): sialophorin [K06477]
  CNTN2 (6900): contactin 2 [K06760]
  CLDN5 (7122): claudin 5 [K06087]
  VCAM1 (7412): vascular cell adhesion molecule 1 [K06527]
  VTCN1 (79679): V-set domain containing T cell activation inhibitor 1 [K06747]
  PDCD1LG2 (80380): programmed cell death 1 ligand 2 [K06708]
  CD276 (80381): CD276 molecule [K06746]
  MADCAM1 (8174): mucosal vascular addressin cell adhesion molecule 1 [K06779]
  CD99L2 (83692): CD99 molecule like 2 [K06520]
  JAM3 (83700): junctional adhesion molecule 3 [K06785]
  SLITRK6 (84189): SLIT and NTRK like family member 6 [K25837]
  NTNG2 (84628): netrin G2 [K16359]
  SLITRK2 (84631): SLIT and NTRK like family member 2 [K25833]
  CNTNAP1 (8506): contactin associated protein 1 [K07379]
  ITGA8 (8516): integrin subunit alpha 8 [K06584]
  CLDN12 (9069): claudin 12 [K06087]
  CLDN10 (9071): claudin 10 [K06087]
  CLDN8 (9073): claudin 8 [K06087]
  CLDN6 (9074): claudin 6 [K06087]
  CLDN2 (9075): claudin 2 [K06087]
  CLDN1 (9076): claudin 1 [K06087]
  CLDN9 (9080): claudin 9 [K06087]
  ESAM (90952): endothelial cell adhesion molecule [K06787]
  CD2 (914): CD2 molecule [K06449]
  CD4 (920): CD4 molecule [K06454]
  CD6 (923): CD6 molecule [K06456]
  CD8A (925): CD8 subunit alpha [K06458]
  CD8B (926): CD8 subunit beta [K06459]
  CD8B2 (927): CD8B family member 2 [K06459]
  CD22 (933): CD22 molecule [K06467]
  NRXN3 (9369): neurexin 3 [K07377]
  NRXN1 (9378): neurexin 1 [K07377]
  NRXN2 (9379): neurexin 2 [K07377]
  CD28 (940): CD28 molecule [K06470]
  LRRC4B (94030): leucine rich repeat containing 4B [K16360]
  CD80 (941): CD80 molecule [K05412]
  CD86 (942): CD86 molecule [K05413]
  CD34 (947): CD34 molecule [K06474]
  CD40 (958): CD40 molecule [K03160]
  CD40LG (959): CD40 ligand [K03161]
  CD58 (965): CD58 molecule [K06492]
  SDC3 (9672): syndecan 3 [K16337]
  CDH1 (999): cadherin 1 [K05689]

## Drugs
  Alefacept (USAN/INN); Alicaforsen sodium (USAN); Apolizumab (USAN/INN); Bectumomab (USAN/INN); Bimosiamose disodium (USAN); Abatacept (USAN/INN); Belatacept (USAN/INN); Cedelizumab (USAN/INN); Cilengitide (USAN/INN); Efalizumab (USAN/INN); Enlimomab (USAN/INN); Epratuzumab (USAN/INN); Erlizumab (USAN/INN); Galiximab (USAN/INN); Ipilimumab (USAN/INN); Priliximab (USAN/INN); Ruplizumab (USAN/INN); Siplizumab (USAN/INN); Teneliximab (USAN/INN); Torapsel (USAN/INN); Yttrium Y 90 epratuzumab (USAN); Yttrium Y 90 epratuzumab tetraxetan (USAN); Zanolimumab (USAN/INN); Camobucol (USAN/INN); Elsibucol (USAN/INN); Firategrast (USAN); Succinobucol (USAN); Tremelimumab (USAN/INN); Vedolizumab (USAN); Inotuzumab ozogamicin (USAN/INN); Ibalizumab (USAN/INN); Intetumumab (USAN/INN); Carotegrast methyl (JAN); Lorvotuzumab mertansine (USAN/INN); Maraciclatide (USAN/INN); Moxetumomab pasudotox (USAN/INN); Valategrast hydrochloride (USAN); Nivolumab (USAN/INN); Lifitegrast (USAN/INN); Pidilizumab (USAN/INN); Lifitegrast sodium (USAN); Pembrolizumab (USAN); Atezolizumab (USAN/INN); Durvalumab (USAN/INN); Avelumab (USAN/INN); Cemiplimab (USAN); Uproleselan sodium (USAN); Uproleselan (USAN/INN); Bleselumab (USAN/INN); Dostarlimab (USAN); Vopratelimab (USAN/INN); Crizanlizumab (USAN/INN); Tiragolumab (USAN/INN); Tislelizumab (USAN/INN); Cetrelimab (USAN/INN); Selicrelumab (USAN/INN); Omburtamab (USAN/INN); Zolbetuximab (USAN/INN); Lodapolimab (USAN); Etigilimab (USAN/INN); Ravagalimab (USAN/INN); Spartalizumab (USAN/INN); Iscalimab (USAN/INN); Inbakicept (USAN/INN); Enoblituzumab (USAN/INN); Vibostolimab (USAN/INN); Balstilimab (USAN/INN); Retifanlimab (USAN); Bintrafusp alfa (USAN/INN); Rozibafusp alfa (USAN/INN); Fuzapladib sodium hydrate (JAN); Betibeglogene autotemcel (USAN/INN); Cosibelimab (USAN/INN); Pacmilimab (USAN/INN); Praluzatamab (USAN/INN); Feladilimab (USAN/INN); Zimberelimab (USAN); Sintilimab (USAN/INN); Pimivalimab (USAN); Mirzotamab (USAN/INN); Sotigalimab (USAN); Vudalimab (USAN); Cadonilimab (USAN/INN); Izuralimab (USAN); Penpulimab (USAN); Toripalimab (USAN/INN); Rosnilimab (USAN); Peresolimab (USAN); Quavonlimab (USAN/INN); Ociperlimab (USAN/INN); Acazicolcept (USAN/INN); Bavunalimab (USAN/INN); Zeluvalimab (USAN/INN); Socazolimab (USAN); Volrustomig (USAN); Belrestotug (USAN); Danburstotug (USAN); Domvanalimab (USAN/INN); Itolizumab (USAN/INN); Botensilimab (USAN/INN); Davoceticept (USAN/INN); Vobramitamab (USAN/INN); Voramitamab duocarmazine (USAN/INN); Nezastomig (USAN); Omidubicel (USAN); Frexalimab (USAN/INN); Bexotegrast (USAN/INN); Exagamglogene autotemcel (USAN/INN); Sugemalimab (INN); Serplulimab (USAN/INN); Ifinatamab deruxtecan (USAN/INN); Rilvegostomig (USAN/INN); Lovotibeglogene autotemcel (USAN/INN); Osemitamab (USAN/INN); Sasanlimab (USAN/INN); Atidarsagene autotemcel (USAN/INN); Puxitatug (USAN/INN); Puxitatug samrotecan (USAN/INN); Tobemstomig (USAN/INN); Lixudebart (USAN/INN); Dargistotug (USAN/INN); Vilastobart (USAN/INN); Abiprubart (USAN/INN); Gotistobart (USAN/INN); Ifinatamab (USAN/INN); Trosunilimab (USAN/INN); Spevatamig (USAN/INN); Sonesitatug (USAN/INN); Sonesitatug vedotin (USAN/INN); Pembrolizumab and berahyaluronidase alfa; Solnerstotug (USAN/INN); Envafolimab (INN); Camrelizumab (INN); Abazistobart (USAN/INN); Ciltistotug (USAN/INN); Futermestotug (USAN/INN); Ixotatug (USAN/INN); Tambotatug (USAN/INN); Ixotatug vedotin (USAN/INN); Marnetegragene autotemcel (USAN/INN); Velaprumig (USAN/INN)

## Related pathways
  Adherens junction; Tight junction; Complement and coagulation cascades; T cell receptor signaling pathway; Leukocyte transendothelial migration

## References
  Barclay AN. Membrane proteins with immunoglobulin-like domains--a master superfamily of interaction molecules. Semin Immunol 15:215-23 (2003) doi:10.1016/S1044-5323(03)00047-2
  Sharpe AH and Freeman GJ. The B7-CD28 superfamily. Nat Rev Immunol 2:116-26 (2002) doi:10.1038/nri727
  Grewal IS and Flavell RA. CD40 and CD154 in cell-mediated immunity. Annu Rev Immunol 16:111-35 (1998) PMID:9597126
  Dardalhon V et al. CD226 is specifically expressed on the surface of Th1 cells and regulates their expansion and effector functions. J Immunol 175:1558-65 (2005) doi:10.4049/jimmunol.175.3.1558
  Montoya MC et al. Cell adhesion and polarity during immune interactions. Immunol Rev 186:68-82 (2002) doi:10.1034/j.1600-065X.2002.18607.x
  Dejana E. Endothelial cell-cell junctions: happy together. Nat Rev Mol Cell Biol 5:261-70 (2004) doi:10.1038/nrm1357
  Bazzoni G. The JAM family of junctional adhesion molecules. Curr Opin Cell Biol 15:525-30 (2003) doi:10.1016/S0955-0674(03)00104-2
  Becker BF et al. Endothelial function and hemostasis. Z Kardiol 89:160-7 (2000) doi:10.1007/PL00007320
  Elangbam CS et al. Cell adhesion molecules--update. Vet Pathol 34:61-73 (1997) PMID:9150551
  Muller WA. Leukocyte-endothelial-cell interactions in leukocyte transmigration and the inflammatory response. Trends Immunol 24:327-34 (2003) doi:10.1016/S1471-4906(03)00117-0
  Yamagata M et al. Synaptic adhesion molecules. Curr Opin Cell Biol 15:621-32 (2003) doi:10.1016/S0955-0674(03)00107-8
  Ethell IM and Pasquale EB. Molecular mechanisms of dendritic spine development and remodeling. Prog Neurobiol 75:161-205 (2005) doi:10.1016/j.pneurobio.2005.02.003
  Benson DL et al. Making memories stick: cell-adhesion molecules in synaptic plasticity. Trends Cell Biol 10:473-82 (2000) doi:10.1016/S0962-8924(00)01838-9
  Rosdahl JA et al. Protein kinase C delta (PKCdelta) is required for protein tyrosine phosphatase mu (PTPmu)-dependent neurite outgrowth. Mol Cell Neurosci 19:292-306 (2002) doi:10.1006/mcne.2001.1071
  Dunican DJ and Doherty P. The generation of localized calcium rises mediated by cell adhesion molecules and their role in neuronal growth cone motility. Mol Cell Biol Res Commun 3:255-63 (2000) doi:10.1006/mcbr.2000.0225
  Girault JA and Peles E. Development of nodes of Ranvier. Curr Opin Neurobiol 12:476-85 (2002) doi:10.1016/S0959-4388(02)00370-7
  Arroyo EJ and Scherer SS. On the molecular architecture of myelinated fibers. Histochem Cell Biol 113:1-18 (2000) doi:10.1007/s004180050001
  Salzer JL. Polarized domains of myelinated axons. Neuron 40:297-318 (2003) doi:10.1016/S0896-6273(03)00628-7
  Irie K et al. Roles and modes of action of nectins in cell-cell adhesion. Semin Cell Dev Biol 15:643-56 (2004) doi:10.1016/j.semcdb.2004.09.002
  Nakanishi H and Takai Y. Roles of nectins in cell adhesion, migration and polarization. Biol Chem 385:885-92 (2004) doi:10.1515/BC.2004.116
  Siu MK and Cheng CY. Extracellular matrix: recent advances on its role in junction dynamics in the seminiferous epithelium during spermatogenesis. Biol Reprod 71:375-91 (2004) doi:10.1095/biolreprod.104.028225
  Lee NP and Cheng CY. Adaptors, junction dynamics, and spermatogenesis. Biol Reprod 71:392-404 (2004) doi:10.1095/biolreprod.104.027268
  Inagaki M et al. Roles of cell-adhesion molecules nectin 1 and nectin 3 in ciliary body development. Development 132:1525-37 (2005) doi:10.1242/dev.01697
  Marthiens V et al. Cadherin-based cell adhesion in neuromuscular development. Biol Cell 94:315-26 (2002) doi:10.1016/S0248-4900(02)00005-9
  Krauss RS et al. Close encounters: regulation of vertebrate skeletal myogenesis by cell-cell contact. J Cell Sci 118:2355-62 (2005) doi:10.1242/jcs.02397
